octanoyl-[acp]:protein N6-octanoyltransferase
KEGG reaction R07766

Equation
Octanoyl-[acp] + [Lipoyl-carrier protein]-L-lysine <=> [Protein]-N6-(octanoyl)-L-lysine + Acyl-carrier protein

Compounds
- Acyl-carrier protein (C00229, HSR)
- Octanoyl-[acp] (C05752, C8H15OSR)
- [Protein]-N6-(octanoyl)-L-lysine (C16236, C8H16NOR)
- [Lipoyl-carrier protein]-L-lysine (C16240, NH2R)

Substrate-product pairs
- Acyl-carrier protein / Octanoyl-[acp] (RC00039)
- [Protein]-N6-(octanoyl)-L-lysine / [Lipoyl-carrier protein]-L-lysine (RC00992)
- Octanoyl-[acp] / [Protein]-N6-(octanoyl)-L-lysine (RC02867)

Enzymes
- lipoyl(octanoyl) transferase (EC 2.3.1.181)

Orthologs
- lipoyl(octanoyl) transferase (lipB, K03801): human LIPT2; Arabidopsis AT1G47578, AT4G31050; E. coli lipB

Cross-references
- RHEA: 17668
